A KEGG organism pathway
Organism: Homo sapiens (human) (Eukaryotes > Animals > Mammals > Primates)

Reactions
* Riboflavin => FMN. ATP + Riboflavin <=> ADP + FMN (R00549, EC 2.7.1.26). Catalysed by riboflavin kinase: RFK (55312).
* FMN => FAD. ATP + FMN <=> Diphosphate + FAD (R00161, EC 2.7.7.2). Catalysed by FAD synthetase: FLAD1 (80308).
* FMN => Riboflavin. FMN + H2O <=> Riboflavin + Orthophosphate (R00548, EC 3.1.3.2). Catalysed by tartrate-resistant acid phosphatase type 5: ACP5 (54); low molecular weight phosphotyrosine protein phosphatase: ACP1 (52); lysosomal acid phosphatase: ACP2 (53).
* Riboflavin => Reduced riboflavin. Reduced riboflavin + NADP+ <=> Riboflavin + NADPH + H+ (R05707, EC 1.5.1.30). Catalysed by biliverdin reductase / flavin reductase: BLVRB (645).
* FAD => FMN. FAD + H2O <=> AMP + FMN (R00160, EC 3.6.1.9). Catalysed by ectonucleotide pyrophosphatase/phosphodiesterase family member 1/3: ENPP1 (5167), ENPP3 (5169).
* FAD => FADH2. FAD + NADPH + H+ <=> FADH2 + NADP+ (R09520, EC 1.5.1.30). Catalysed by biliverdin reductase / flavin reductase: BLVRB.

Compounds on the reference map, across all species
FAD; GTP; FMN; D-Ribulose 5-phosphate; Dimethylallyl diphosphate; Riboflavin; Ribitol; Reduced riboflavin; 5-Amino-6-(5'-phosphoribosylamino)uracil; 2,5-Diamino-6-(5-phospho-D-ribosylamino)pyrimidin-4(3H)-one; FADH2; Prenol; Lumichrome; Reduced FMN; Dimethylbenzimidazole; 6,7-Dimethyl-8-(D-ribityl)lumazine; 5-Amino-6-(5'-phospho-D-ribitylamino)uracil; 5-Amino-6-(1-D-ribitylamino)uracil; 7-Hydroxy-6-methyl-8-ribityllumazine; L-3,4-Dihydroxybutan-2-one 4-phosphate; 2-Amino-5-formylamino-6-(5-phospho-D-ribosylamino)pyrimidin-4(3H)-one; 2,5-Diamino-6-(5-phospho-D-ribitylamino)pyrimidin-4(3H)-one; Dimethylallyl phosphate; Prenylated FMNH2

The pathway described above: Riboflavin metabolism - Homo sapiens (human)
KEGG pathway hsa00740
Class: Metabolism > Metabolism of cofactors and vitamins

Related pathways
* Pentose phosphate pathway; Pentose and glucuronate interconversions; Purine metabolism; Porphyrin metabolism; Terpenoid backbone biosynthesis

References
* Vitreschak AG et al. Regulation of riboflavin biosynthesis and transport genes in bacteria by transcriptional and translational attenuation. Nucleic Acids Res 30:3141-51 (2002) doi:10.1093/nar/30.14.3141
* Fischer M et al. Biosynthesis of riboflavin: 6,7-dimethyl-8-ribityllumazine synthase of Schizosaccharomyces pombe. Eur J Biochem 269:519-26 (2002) doi:10.1046/j.0014-2956.2001.02674.x
* Haase I et al. Temperature-dependent presteady state kinetics of lumazine synthase from the hyperthermophilic eubacterium Aquifex aeolicus. J Biol Chem 278:37909-15 (2003) doi:10.1074/jbc.M303090200
* Fischer M et al. Structures and reaction mechanisms of riboflavin synthases of eubacterial and archaeal origin. Biochem Soc Trans 33:780-4 (2005) doi:10.1042/BST0330780
